Ltbr (MGI:MGI:104875)
GO-CAM causal activity model. Organism: Mus musculus.

Annotated activities:
- Ltbr acts causally upstream of or within myeloid dendritic cell differentiation [mutant phenotype: PMID 23913046]
- Ltbr acts causally upstream of or within lymph node development [author statement supported by traceable reference: PMID 10415063]
- Ltbr has protein binding; input Krt18 [physical interaction: PMID 10747083]
- Ltbr has protein binding; input Krt8 [physical interaction: PMID 10747083]